Curated chemical-gene interactions, Comparative Toxicogenomics Database
Organism: Glandirana rugosa

The compound results in increased expression of mRNA:
- THRA, THRB (PMID 23112079)

Compound: Thyroxine (MeSH D013974)
